(Gal)2(GlcNAc)2(S)2 (cpd21660) in ModelSEED biochemistry

KEGG G06780

Formed in:
- H2O + (Gal)3(GlcNAc)2(S)2 <=> Galactose + (Gal)2(GlcNAc)2(S)2 (rxn31532)
Consumed in:
- H2O + (Gal)2(GlcNAc)2(S)2 <=> N-Acetyl-D-chondrosamine + (Gal)2(GlcNAc)1(S)1 (rxn31534)
- H2O + (Gal)2(GlcNAc)2(S)2 <=> Sulfate + (Gal)2(GlcNAc)2(S)1 (rxn39866)